HTR1A-HTR1B complex
Homo sapiens, CORUM

Functions: G protein-coupled receptor signaling pathway; serotonin receptor signaling pathway
Cell line: HEK-293 cells
Purification: coimmunoprecipitation
Reference: PMID 11854302

Subunits (2):
- HTR1B (5-hydroxytryptamine receptor 1B): 5-hydroxytryptamine receptor 1B
- HTR1A (5-hydroxytryptamine receptor 1A): 5-hydroxytryptamine receptor 1A
